EC 3.6.4.4: plus-end-directed kinesin ATPase (BRENDA)
Reaction: ATP + H2O = ADP + phosphate
Class: Hydrolases > Acting on acid anhydrides > Acting on acid anhydrides to facilitate cellular and subcellular movement
Synonyms: At KIN14h, BC12, Brittle Culm12, CAK/KCM1, CELF56E3, conventional kinesin, DdUnc104, depolymerizing kinesin MCAK, Eg5, Eg5 kinesin, Egs5, Eh Klp5, HK560, HsEgs5, K888, KCBP, KHC, KIF10, KIF11, KIF13A, KIF13B, KIF15, KIF16A, KIF16B, KIF18A, Kif18A/kinesin-8, KIF1A, KIF1B, KIF2, KIF2beta, Kif2C, KIF3, KIF3A, KIF3B, KIF3C, KIF4, KIF4 ATPase, KIF4A, KIF5, KIF5A, KIF5B, KIF5C, KIF6, KIF7, KIF8, KIFC1, KIFC2, kimesin-13, Kin1, Kin3, Kin5, KINA, KINA kinesin, kinesin, kinesin Eg5, kinesin I, kinesin II, kinesin KIF16B, kinesin KIF1C, kinesin KP1, kinesin MCAK/XKCM1, kinesin O12, kinesin spindle protein, kinesin-1, kinesin-1 heavy chain, kinesin-13, kinesin-13 MCAK, kinesin-13 protein, kinesin-2, kinesin-3, kinesin-5, kinesin-5 (Eg5/KSP) ATPase, kinesin-8, kinesin-888, kinesin-like calmodulin-binding protein, kinesin-like motor protein C20orf23, kinesin-like protein, kinesin-like protein 1, kinesin1, kinetoplastid specific kinesin, KIP1, Kip3p, Klp5/Klp6 kinesin, Klp5p, KLP61F, Klp6p, KSP, MCAK, microtubule-stimulated ATPase, mitotic kinesin, mitotic kinesin-5, MT plus-end-directed kinesin, murine kinesin, NcKin3, nKHC, NOD, orphan kinesin, sEg5, TbKIN-C, TbKIN-D, TLKIF1, ubiquitous kinesin1, Unc104, XKCM1, XKLP1